deamido-NAD(+) (Homo sapiens): relations recorded in Recon X
Pathway Commons derived these pairs by rule from the database's reactions. Any PMIDs belong to those reactions, and may not test the pair.

deamido-NAD(+) is produced from adenosine 5'-monophosphate [PMID 11579996, 11946484]; nicotinate D-ribonucleotide(2-) [PMID 11027696, 11579996, 11946484, 12574164, 14516279].
deamido-NAD(+) is used to produce ATP(4-) [PMID 12574164, 14516279]; L-glutamate(1-) [PMID 12547821]; adenosine 5'-monophosphate [PMID 11579996, 11946484]; nicotinate D-ribonucleotide(2-) [PMID 11579996, 11946484, 12574164, 14516279].
deamido-NAD(+) reacts with Diphosphate [PMID 12574164, 14516279]; L-glutamine.